Pathway figure: Overexpression of HVA1 Enhances Drought and Heat Stress Tolerance in Triticum aestivum Doubled Haploid Plants
Paper: Overexpression of HVA1 Enhances Drought and Heat Stress Tolerance in Triticum aestivum Doubled Haploid Plants. Harsha Samtani, et al. Cells. 2022 Mar;11(5):912. PMC8909738, F13

Caption: Hypothetical model for HVA1 response under drought and heat stress. Under drought stress conditions, HVA1, by interacting with another unknown transcription factor, leads to the transcription of genes such as NAC, DREB, and Rab. These transcription factors further activate Dehydrin and other drought-responsive genes, which help in acquiring drought stress tolerance in plants. In the case of heat stress conditions, HVA1 activates HsfA6 and ABI19 via the ABA-mediated pathway. HsfA6 then leads to the expression of HSPs, which play a major role in providing protection against heat stress.
